Organism: Anoxybacillus flavithermus WK1
Source: RegPrecise 3
Regulator type: Transcription factor
Regulation mode: repressor
Size: 2 genes in 2 operons
Method: comparative genomics reconstruction; positions are relative to the first gene's start codon

Regulated operons:
- gapB. Sites: TAAAAATGTTATACTATTTTT at -70 (score 5); ATAAATAGTATAACACATATA at -38 (score 5.2). Genes: gapB (Aflv_0514): NADPH-dependent glyceraldehyde-3-phosphate dehydrogenase (EC 1.2.1.13).
- pckA. Site: AAAATGTGTTATACTTTTTAC at 28 (score 5). Genes: pckA (Aflv_0413): Phosphoenolpyruvate carboxykinase [ATP] (EC 4.1.1.49).

Regulon: CcpN regulon
Biological process: Gluconeogenesis
Regulator family: CcpN
Regulator locus tag: Aflv_0853
Regulog: CcpN - Bacillales
